SynGO synapse annotation of Rab8a
GO-CAM causal activity model. Organism: Rattus norvegicus.
Rationale: Quantitative mass spectrometric analyses (iBAQ) of purified synaptosomes indicate the presence of Rab8A in presynaptic terminals. 28/8/2017 Pim - Data does not distinguish pre- from postsynaptic localization. 'synapse (GO:0045202)' term selected instead of 'presynapse'.. Experimental description: From main text "To quantify the organization of synaptic vesicle recycling, we first purified synaptic boutons (synaptosomes) from the cellular layers of the cortex and cerebellum of adult rats, using a modified version (6) of a classical brain fractionation protocol (7) (Fig. 1A)."

Annotated activities:
1. activity of Rab8a [PMID 24876496]
   occurs in: synapse (part of brain) [PMID 24876496]

Gene products: Rab8a